Regulation of oocyte maturation enabled by inha Drer
Organism: Danio rerio
Type: Gene Ontology causal activity model

Activities:
1. activity of inha [PMID 33045050]
   is causally upstream of or within regulation of oocyte maturation [PMID 33045050]

Gene products: inha